# 4-Isopropylbenzaldehyde
KEGG compound C06577
Also called: p-Cumic aldehyde; Cuminaldehyde

Properties
- Formula: C10H12O
- Exact mass: 148.0888
- Mol weight: 148.20

Reactions
- p-Cumic alcohol + NAD+ <=> 4-Isopropylbenzaldehyde + NADH + H+ (R05232)
- 4-Isopropylbenzaldehyde + NAD+ + H2O <=> p-Cumate + NADH + H+ (R05235, EC 1.2.1.29)

Pathways
- Xylene degradation (map00622)
- Metabolic pathways (map01100)
- Microbial metabolism in diverse environments (map01120)
- Degradation of aromatic compounds (map01220)

Modules
- Cymene degradation, p-cymene => p-cumate (M00419)

Classification
- Phytochemical compounds > Terpenoids > Monoterpenoids (C10) > Cyclic monoterpenes

Cross-references
- CAS: 122-03-2
- PubChem: 8806
- ChEBI: 28671
- KNApSAcK: C00003039
- NIKKAJI: J5.347C
